sertindole
Homo sapiens, Comparative Toxicogenomics Database, MeSH C066304

Sertindole results in decreased activity of protein:
- KCNH2 (PMID 16278312)

Interactions in context:
- sertindole inhibits the reaction [KCNH2 protein results in increased transport of Thallium] (PMID 21158687)

Effects on cell and tissue processes:
- sertindole results in increased regulation of heart rate, in Heart (PMID 11199953)
- sertindole results in decreased viral translation, in HEK293 Cells (PMID 31964466)
- sertindole results in increased xenobiotic metabolic process, in Myocytes, Cardiac, Cell Line (PMID 24021950)
- [sertindole results in increased xenobiotic metabolic process] which results in increased hydroxylation of Terfenadine, in Myocytes, Cardiac, Cell Line (PMID 24021950)
